Organism: Homo sapiens

Subunits
Condensin-2 complex subunit D3 (NCAPD3, UniProt P42695). Regulatory subunit of the condensin-2 complex, a complex which establishes mitotic chromosome architecture and is involved in physical rigidity of the chromatid axis.
Condensin-2 complex subunit G2 (NCAPG2, UniProt Q86XI2). Regulatory subunit of the condensin-2 complex, a complex which establishes mitotic chromosome architecture and is involved in physical rigidity of the chromatid axis.
Condensin-2 complex subunit H2 (NCAPH2, UniProt Q6IBW4). Regulatory subunit of the condensin-2 complex, a complex that seems to provide chromosomes with an additional level of organization and rigidity and in establishing mitotic chromosome architecture. May play a role in lineage-specific role in T-cell development (By similarity).
Structural maintenance of chromosomes protein 2 (SMC2, UniProt O95347). Central component of the condensin complex, a complex required for conversion of interphase chromatin into mitotic-like condense chromosomes. The condensin complex probably introduces positive supercoils into relaxed DNA in the presence of type I topoisomerases and converts nicked DNA into positive knotted forms in the presence of type II topoisomerases.
Structural maintenance of chromosomes protein 4 (SMC4, UniProt Q9NTJ3). Central component of the condensin complex, a complex required for conversion of interphase chromatin into mitotic-like condense chromosomes. The condensin complex probably introduces positive supercoils into relaxed DNA in the presence of type I topoisomerases and converts nicked DNA into positive knotted forms in the presence of type II topoisomerases.

Enzyme or complex: Condensin II